Curated chemical-gene interactions, Comparative Toxicogenomics Database
Organism: organism not stated

Interactions in context:
- DPEP1 protein results in decreased hydrolysis of the compound (PMID 20435919)

Effects on cell and tissue processes:
- the compound results in increased cell chemotaxis (PMID 8875279)

Compound: Imipenem (MeSH D015378)
